Candidate Homo sapiens genes, from OCR of the figure and alias matching: MTOR, CDC42, HES5, PAX6

Caption: Model for the Cdc42-dependent regulation of neural differentiation in P19 cells. RA induces the expression of members of the FGF and Delta families of ligands, as well as possibly additional proteins (X), resulting in the activation of Cdc42. This gives rise to the activation of mTOR and the up-regulation of the expression levels of Hes5 and Pax6 (see details in text).
Paper: Cdc42-mTOR Signaling Pathway Controls Hes5 and Pax6 Expression in Retinoic Acid-dependent Neural Differentiation. Makoto Endo, et al. J Biol Chem. 2009 Feb 20;284(8):5107-5118. PMC3837441, F7
Pathway figure: The Cdc42-dependent regulation of neural differentiation in P19 cells
